Reaction: (S)-3-methyl-2-oxopentanoate + L-valine = L-isoleucine + 3-methyl-2-oxobutanoate
Mass and charge balanced.
Compounds:
- (S)-3-methyl-2-oxopentanoate (MNXM1363845; chebi:35146), C6H9O3, charge -1, SMILES CC[C@H](C)C(=O)C(=O)[O-]
- L-valine (MNXM199; chebi:57762), C5H11NO2, charge 0, SMILES CC(C)[C@H]([NH3+])C(=O)[O-]
- L-isoleucine (MNXM728337; chebi:58045), C6H13NO2, charge 0, SMILES CC[C@H](C)[C@H]([NH3+])C(=O)[O-]
- 3-methyl-2-oxobutanoate (MNXM732866; chebi:11851), C5H7O3, charge -1, SMILES CC(C)C(=O)C(=O)[O-]

The same reaction in each source database:
- KEGG: L-Valine + (S)-3-Methyl-2-oxopentanoic acid <=> 3-Methyl-2-oxobutanoic acid + L-Isoleucine
- MetaCyc: L-valine + (3S)-3-methyl-2-oxopentanoate <=> 3-methyl-2-oxobutanoate + L-isoleucine
- Rhea: (S)-3-methyl-2-oxopentanoate + L-valine = 3-methyl-2-oxobutanoate + L-isoleucine
- SABIO-RK: L-Valine + (S)-3-Methyl-2-oxopentanoate = L-Isoleucine + alpha-Ketovaline
- ModelSEED: L-Valine + 3MOP = 3-Methyl-2-oxobutanoate + L-Isoleucine
- ModelSEED: 3MOP + Valine = 3-Methyl-2-oxobutanoate + Isoleucine
- VMH: 3-methyl-2-oxopentanoate + L-valine => 3-methyl-2-oxobutanoate + L-isoleucine

Names: valine:(S)-3-methyl-2-oxopentanoate aminotransferase; Valine:(S)-3-methyl-2-oxopentanoate aminotransferase; L-valine:(S)-3-methyl-2-oxopentanoate aminotransferase; R02200; Valine--3-methyl-2-oxovalerate aminotransferase; Valine--isoleucine aminotransferase; Valine--isoleucine transaminase; alanine-valine transaminase; valine-2-keto-methylvalerate aminotransferase; valine-3-methyl-2-oxovalerate aminotransferase; valine-3-methyl-2-oxovalerate transaminase; valine-isoleucine aminotransferase; valine-isoleucine transaminase; 2.6.1.32-RXN.d; Valine--Isoleucine Transaminase; JM_Cre_249; valine--3-methyl-2-oxovalerate transaminase; branched-chain-amino-acid transaminase
EC numbers: 2.6.1.32 (valine--3-methyl-2-oxovalerate transaminase); 2.6.1.42 (branched-chain-amino-acid transaminase)
Source identifiers: KEGG R02200, MetaCyc 2.6.1.32-RXN, Rhea 11468, SABIO-RK 2173, ModelSEED rxn01577, ModelSEED rxn27521, ModelSEED rxn33938, VMH VAL3MOPTA
MetaNetX MNXR107369
